Causal activity model. Organism: Rattus norvegicus.

1. glucokinase activity, enabled by Gck [PMID 6477520]
   ATP + D-glucopyranose => D-glucopyranose 6-phosphate [PMID 12513690]
   occurs in: cytoplasm (part of liver) [PMID 12369705]
   part of: glucose 6-phosphate metabolic process [PMID 6477520]

2. glucose-6-phosphate isomerase activity, enabled by Gpi [PMID 2709006]
   D-glucopyranose 6-phosphate => D-fructofuranose 6-phosphate [PMID 2709006]
   part of: glucose 6-phosphate metabolic process [PMID 2709006]

3. 6-phosphofructokinase activity, enabled by Pfkm [PMID 2931076]
   D-fructofuranose 6-phosphate + ATP => beta-D-fructofuranose 1,6-bisphosphate [PMID 2931076, pmid:12513690, pmid:3159721]
   occurs in: cytosol (part of skeletal muscle organ, vertebrate) [PMID 2931076]
   part of: glycolytic process [PMID 2931076]
   small-molecule activator (+): adenosine 5'-monophosphate; beta-D-fructofuranose 2,6-bisphosphate

4. fructose-bisphosphate aldolase activity, enabled by Aldob [PMID 9448062]
   beta-D-fructofuranose 1,6-bisphosphate => dihydroxyacetone phosphate + glyceraldehyde 3-phosphate [PMID 9448062]
   occurs in: cytosol (part of liver) [PMID 9448062]
   part of: glycolytic process [PMID 9448062]

5. triose-phosphate isomerase activity, enabled by Tpi1 [PMID 1834654]
   glyceraldehyde 3-phosphate => dihydroxyacetone phosphate [PMID 15720133, PMID 1834654]

6. glyceraldehyde-3-phosphate dehydrogenase (NAD+) (phosphorylating) activity, enabled by Gapdh [PMID 15720133]
   glyceraldehyde 3-phosphate + alpha-NAD(+) + inorganic phosphate => NADH + 3-phosphonato-D-glyceroyl phosphate(4-) [PMID 15720133, PMID 1834654, PMID 6405813]
   part of: gluconeogenesis [PMID 15720133]

7. phosphoglycerate kinase activity, enabled by Pgk1 [PMID 6405813]
   ADP + 3-phosphonato-D-glyceroyl phosphate(4-) => 3-phosphoglyceric acid + ATP [PMID 6405813]
   occurs in: cellular_component (part of liver)

8. phosphopyruvate hydratase activity, enabled by Eno1 [PMID 7964722]
   3-phosphoglyceric acid => phosphoenolpyruvate [PMID 7964722]
   occurs in: plasma membrane [PMID 7964722]
   part of: glycolytic process [PMID 7964722]

9. pyruvate kinase activity, enabled by Pklr [PMID 5492954]
   phosphoenolpyruvate + ADP => ATP + pyruvate [PMID 5492954]
   occurs in: cellular_component (part of liver) [PMID 5492954]
   part of: glycolytic process [PMID 5492954]

Gene products: Aldob, Eno1, Gapdh, Gck, Gpi, Pfkm, Pgk1, Pklr, Tpi1

Model: glycolytic process through fructose-6-phosphate (rat)